SEED subsystem: Histidine Biosynthesis in plants

Histidine in plants is formed by the same pathway as in prokaryotes, through a series of 11 reactions beginning with the condensation of ATP and phosphoribosylpyrophosphate (PRPP)
Plant enzymes in histidine biosynthesis pathway are also targets for herbicide discovery since this metabolic pathway is not present in animals. Recent physiological studies have indicated novel functions for histidine in plants as chelators and transporters of metal ions, and interesting connections of histidine with plant reproduction (Stepansky, Leustek, 2006)

References
Stepansky A, Leustek T. 2006. Histidine biosynthesis in plants. Amino Acids,30(2):127-42. PMID: 16547652

==============================
This subsystem incorporates the following AraCyc pathway:
histidine biosynthesis: HISTSYN-PWY
==============================
This subsystem encodes protein families associated with this pathway. They are listed under the “Functional Roles” Tab (green banner above). Note that the complement of genes implementing each Functional Role in plant genomes can differ in PlantSEED from those given in AraCyc. To ensure the accuracy and consistency of plant genome annotation (i) only genes with experimental or strong bioinformatics support are assigned specific Functional Roles, and (ii) uniform annotations are used for orthologous genes, consistent across all plant genomes and also with their orthologs in Eubacteria and Archaea (where applicable) throughout the SEED database. Enzymatic steps believed to be present in plants, but not yet associated with any sequences, are flagged “missing_gene”

The “Spreadsheet” Tab contains a Table where each row represents a plant genome, each column corresponds to a Functional Role, and each cell is populated with the gene(s)/protein(s) that implement this Functional Role in each organism. Each gene/protein is identified with a blue number – the Protein-Encoding Gene (PEG) ID - which is linked to an underlying detailed PEG page. Publications supporting functional assignments are posted there.

Subsystem: Histidine Biosynthesis in plants

This subsystem's description is:



For more information, please check out the description and the additional notes tabs, below

DiagramFunctional RolesSubsystem SpreadsheetDescriptionAdditional Notes 

Oops! We thought there was a diagram here, but we can't find it. Sorry

Group Alias
Abbrev.Functional RoleReactionsScenario ReactionsGOLiterature
SubsetsColoring
collapsed
expanded


  
HISN1HISN2aHISN2bHISN3HISN4aHISN4bHISN5HISN6*EC_HisBHISN8PurA

Overview of Histidine biosynthesis in prokaryotes:
PRPP, from the pentose phosphate pathway, and ATP are the substrates of the first reaction catalyzed by ATP phosphoribosyltransferase (HisA). This is a highly regulated phosphotransferase. HisAa, is an ATP phosphoribosyltransferase catalytic subunit, and HisAb and HisAb2 are ATP phosphoribosyltransferase regulatory subunits that may assist in the formation of the first product of the pathway, phosphoribosyl-ATP. The next three steps in the pathway include phosphoribosyl-ATP pyrophosphatase, phosphoribosyl-AMP cyclohydrolase and phosphoribosylformimino-5-aminoimidazole carboxamide ribotide isomerase (HisB, HisC, and HisD, respectively). Imidazole glycerol phosphate synthase has a cyclase subunit (HisEa) and an amidotransferase subunit (His Eb). These steps are followed by ones catalyzed by imidazoleglycerol-phosphate dehydratase (HisF), and histidinol-phosphate aminotransferase (HisG). Histidinol-phosphatase (HisH), the next step in the pathway, may have an alternative form (HisH2). The final step of the histidine pathway, histidinol dehydrogenase (HisI) produces L-Histidine.